NUTF2: pathway-derived functional interactions
Reactome functional interaction network. Organism: Homo sapiens.

- NUTF2 is acted on by [activation] NUP153, NUP210, PP7052, RANBP1, RCC1.
- NUTF2 is acted on by [expression control] HSF1.
- NUTF2 is functionally linked, without direction, to [predicted, same complex, shared input] RAN.
- NUTF2 is functionally linked, without direction, to [same complex, shared input] KPNA2, KPNB1.